Pathway figure: Molecular events giving rise to AB and tau pathologies
Paper: The Emerging Link between O-GlcNAc and Alzheimer Disease. Yanping Zhu, et al. J Biol Chem. 2014 Dec 12;289(50):34472-34481. PMC4263855, F2

Caption: Molecular events giving rise to Aβ and tau pathologies. On the outside of the cell, the combined action of β- and γ-secretase cleavage of the transmembrane APP gives rise to soluble amyloid precursor protein β (sAPPβ) and secreted Aβ, which can then self-associate to form Aβ oligomers. These Aβ oligomers then combine to form higher order amyloid plaques. The APP intracellular domain (AICD) is also liberated by this secretase pathway. On the inside of the cell, phosphorylation of the tau protein promotes its dissociation from microtubules, enabling its aggregation to form competent nuclei or tau oligomers, which can then grow to form larger PHFs. These PHFs aggregate to form the higher order NFTs that are clinically observed in the AD brain.
